MNXR184299: 3-methyl-2-oxobutanoate dehydrogenase (ferredoxin)

Reaction: 3-methylbutanoyl-CoA + CO2 + H(+) + 2 Reduced-ferredoxins = 4-methyl-2-oxopentanoate + 2 Oxidized-ferredoxins + CoA
Mass and charge balanced.
EC numbers: 1.2.7.7 (3-methyl-2-oxobutanoate dehydrogenase (ferredoxin))

The same reaction in each source database:
- ModelSEED rxn41888: CoA + 4MOP + 2 Oxidized-ferredoxins = CO2 + H+ + Isovaleryl-CoA + 2 Reduced-ferredoxins
